RGS4: pathway-derived functional interactions
Reactome functional interaction network. Organism: Homo sapiens.

- RGS4 acts on [activation, same complex, shared input] GNAI1, GNAI2, GNAI3, GNAT3.
- RGS4 acts on [activation] GNAZ.
- RGS4 is functionally linked, without direction, to [same complex, shared input] GNA11, GNA14, GNA15, GNAQ.